Genistein (0.01–10 μM) stimulates breast cancer cell proliferation acting through the classical genomic ER pathway and/or through the fast, non-genomic GPER1-mediated pathway
Soy Isoflavones and Breast Cancer Cell Lines: Molecular Mechanisms and Future Perspectives. Alina Uifălean, et al. Molecules. 2016 Jan;21(1):13. PMC6273223, F2

Genistein (0.01–10 μM) stimulates breast cancer cell proliferation acting through the classical genomic ER pathway and/or through the fast, non-genomic GPER1-mediated pathway. Abbreviations: Akt, Protein kinase-B; ASAH1, N-acylsphingosine amidohydrolase; cAMP, cyclic adenosine monophosphate; EGFR, Epidermal growth factor receptor; ER-alpha, Estrogen receptor alpha; ERE, Estrogen response elements; Erk1/2, Extracellular-signal-regulated kinase 1/2; GPER1, G protein coupled estrogen receptor 1; HB-EGF, Heparin-binding EGF-like growth factor; MAPK, mitogen-activated protein kinase; MMP, Matrix metalloproteinase; PI3K, Phosphoinositide 3-kinase.

Text mining of the figure suggests these Homo sapiens genes: HBEGF, EGFR, GPER1, ASAH1
